Relations of Homo sapiens SH2D3C in Comparative Toxicogenomics Database, through Pathway Commons
Gene-to-gene relations here were derived automatically, often by joining two papers through a shared chemical. They need not mean that one gene acts on the other.

SH2D3C has its expression controlled by ESR2 [PMID 20404318].
SH2D3C is affected by 17beta-estradiol [PMID 20404318, 31614463]; 5-aza-2'-deoxycytidine [PMID 23300844]; Arsenic [PMID 18414638]; CGP 52608 [PMID 28238834]; Diallyl sulfide [PMID 36758788]; N(alpha)-methyl-L-tryptophan [PMID 31054353]; S-(1,2-dichlorovinyl)-L-cysteine [PMID 35811015]; acrylamide [PMID 32763439]; aldehyde [PMID 25014914]; all-trans-retinoic acid [PMID 33167477]; benzo[a]pyrene [PMID 27901495]; bisphenol A [PMID 27685785]; bortezomib [PMID 20977926]; butanal [PMID 26079696]; cisplatin [PMID 23300844]; diallyl disulfide [PMID 36758788]; doxorubicin [PMID 29803840]; formaldehyde [PMID 27905399]; iron dichloride [PMID 35984750]; lead(0) [PMID 19921347]; lipopolysaccharide [PMID 35811015]; methyl methanesulfonate [PMID 23649840]; methylmercury chloride [PMID 28001369]; nickel atom [PMID 23195993]; paracetamol [PMID 22230336].
SH2D3C is affected by pentanal [PMID 26079696]; propanal [PMID 26079696]; valproic acid [PMID 19136453, 21427059, 28001369, 29154799].
SH2D3C is in a complex with RORA.